protein CLEC16A
KEGG ortholog K19513
Symbol: CLEC16A

Diseases:
Type 1 diabetes mellitus (H00408)

Functional classification:
KEGG Orthology (KO) > Brite Hierarchies > Protein families: genetic information processing > Membrane trafficking
KEGG Orthology (KO) > Brite Hierarchies > Protein families: genetic information processing > Mitochondrial biogenesis
Membrane trafficking > Autophagy > Mitophagy > PINK1-Parkin associated proteins
Mitochondrial biogenesis > Mitochondrial quality control factors > Mitophagy factors > Parkin-dependent mechanism factors

Genes in model organisms:
Homo sapiens (human): CLEC16A
Mus musculus (house mouse): Clec16a
Drosophila melanogaster (fruit fly): ema
Caenorhabditis elegans (nematode): gop-1
Arabidopsis thaliana (thale cress): AT3G28430
Rattus norvegicus (rat): Clec16a
Danio rerio (zebrafish): clec16a
Oryza sativa japonica (Japanese rice): 4335414

References:
Soleimanpour SA et al. The diabetes susceptibility gene Clec16a regulates mitophagy. Cell 157:1577-90 (2014) PMID:24949970
